Organism: Homo sapiens

Regulation collected from pathway and interaction resources:
1. Binding partners, no direction known: [this gene product] [HINT, HPRD, HuRI, IntAct; PMID 12933810, 25502805, 16189514, 21516116, 31515488, 32296183]; NUDT1 [HINT, HuRI, InnateDB, IntAct; PMID 33961781, 25416956, 32296183]; TTC1 [HPRD, SPIKE; PMID 16189514]

Intercellular roles and location: intracellular

Target: ACY1
Identifier: Q03154
Protein name: Aminoacylase-1